1-(6-((3-methoxyestra-1,3,5(10)-trien-17-yl)amino)hexyl)-1H-pyrrole-2,5-dione
Homo sapiens, Comparative Toxicogenomics Database, MeSH C060229

1-(6-((3-methoxyestra-1,3,5(10)-trien-17-yl)amino)hexyl)-1H-pyrrole-2,5-dione results in decreased activity of protein:
- IP6K1 (PMID 29042286)

Interactions in context:
- 1-(6-((3-methoxyestra-1,3,5(10)-trien-17-yl)amino)hexyl)-1H-pyrrole-2,5-dione inhibits the reaction [Norepinephrine binds to and results in increased activity of ADRA2A protein] (PMID 10742289)
- 1-(6-((3-methoxyestra-1,3,5(10)-trien-17-yl)amino)hexyl)-1H-pyrrole-2,5-dione inhibits the reaction [NTS protein results in increased phosphorylation of and results in increased activity of AKT1 protein] (PMID 15177934)
- 1-(6-((3-methoxyestra-1,3,5(10)-trien-17-yl)amino)hexyl)-1H-pyrrole-2,5-dione inhibits the reaction [Phosphatidylinositols results in increased expression of APOA1 protein] (PMID 19013290)
- 1-(6-((3-methoxyestra-1,3,5(10)-trien-17-yl)amino)hexyl)-1H-pyrrole-2,5-dione inhibits the reaction [Pilocarpine results in increased activity of CASP3 protein] (PMID 19927300)
- 1-(6-((3-methoxyestra-1,3,5(10)-trien-17-yl)amino)hexyl)-1H-pyrrole-2,5-dione inhibits the reaction [CASR protein results in increased uptake of Calcium] (PMID 21562303)
- 1-(6-((3-methoxyestra-1,3,5(10)-trien-17-yl)amino)hexyl)-1H-pyrrole-2,5-dione inhibits the reaction [CCL26 protein binds to and results in increased activity of CCR3 protein] (PMID 37788752)
- 1-(6-((3-methoxyestra-1,3,5(10)-trien-17-yl)amino)hexyl)-1H-pyrrole-2,5-dione inhibits the reaction [Carbachol results in increased expression of CD40 protein] (PMID 16879495)
- 1-(6-((3-methoxyestra-1,3,5(10)-trien-17-yl)amino)hexyl)-1H-pyrrole-2,5-dione inhibits the reaction [Methamphetamine results in increased expression of CREB1 mRNA] (PMID 33421459)
- 1-(6-((3-methoxyestra-1,3,5(10)-trien-17-yl)amino)hexyl)-1H-pyrrole-2,5-dione inhibits the reaction [Methamphetamine results in increased expression of CREB1 protein] (PMID 33421459)
- 1-(6-((3-methoxyestra-1,3,5(10)-trien-17-yl)amino)hexyl)-1H-pyrrole-2,5-dione inhibits the reaction [kaempferol results in increased secretion of CSF2 protein] (PMID 18346843)
- 1-(6-((3-methoxyestra-1,3,5(10)-trien-17-yl)amino)hexyl)-1H-pyrrole-2,5-dione inhibits the reaction [Quercetin results in increased secretion of CSF2 protein] (PMID 18346843)
- 1-(6-((3-methoxyestra-1,3,5(10)-trien-17-yl)amino)hexyl)-1H-pyrrole-2,5-dione inhibits the reaction [Derp2 allergen, Dermatophagoides pteronyssinus results in increased secretion of CXCL8 protein] (PMID 30623574)
- 1-(6-((3-methoxyestra-1,3,5(10)-trien-17-yl)amino)hexyl)-1H-pyrrole-2,5-dione affects the reaction [imidacloprid affects the expression of CYP19A1 mRNA] (PMID 29701941)
- 1-(6-((3-methoxyestra-1,3,5(10)-trien-17-yl)amino)hexyl)-1H-pyrrole-2,5-dione affects the reaction [thiacloprid affects the expression of CYP19A1 mRNA] (PMID 29701941)
- 1-(6-((3-methoxyestra-1,3,5(10)-trien-17-yl)amino)hexyl)-1H-pyrrole-2,5-dione inhibits the reaction [Colforsin results in increased expression of CYP19A1 mRNA] (PMID 29701941)
- 1-(6-((3-methoxyestra-1,3,5(10)-trien-17-yl)amino)hexyl)-1H-pyrrole-2,5-dione inhibits the reaction [NTS protein results in increased phosphorylation of and results in increased activity of EGFR protein] (PMID 15177934)
- 1-(6-((3-methoxyestra-1,3,5(10)-trien-17-yl)amino)hexyl)-1H-pyrrole-2,5-dione inhibits the reaction [F2 protein results in increased localization of Calcium] (PMID 19814731)
- 1-(6-((3-methoxyestra-1,3,5(10)-trien-17-yl)amino)hexyl)-1H-pyrrole-2,5-dione inhibits the reaction [Methamphetamine results in increased expression of HSPA5 protein] (PMID 33421459)
- 1-(6-((3-methoxyestra-1,3,5(10)-trien-17-yl)amino)hexyl)-1H-pyrrole-2,5-dione inhibits the reaction [Cadmium results in increased expression of IL1B protein] (PMID 31463135)
- 1-(6-((3-methoxyestra-1,3,5(10)-trien-17-yl)amino)hexyl)-1H-pyrrole-2,5-dione inhibits the reaction [IL1B protein affects the localization of PRKCA protein] (PMID 19281832)
- 1-(6-((3-methoxyestra-1,3,5(10)-trien-17-yl)amino)hexyl)-1H-pyrrole-2,5-dione inhibits the reaction [IL1B protein results in increased expression of VCAM1 protein] (PMID 19281832)
- 1-(6-((3-methoxyestra-1,3,5(10)-trien-17-yl)amino)hexyl)-1H-pyrrole-2,5-dione inhibits the reaction [IL1B protein results in increased phosphorylation of SRC protein] (PMID 19281832)
- 1-(6-((3-methoxyestra-1,3,5(10)-trien-17-yl)amino)hexyl)-1H-pyrrole-2,5-dione inhibits the reaction [Adenosine Triphosphate results in increased phosphorylation of MAPK1 protein] (PMID 15034929)
- 1-(6-((3-methoxyestra-1,3,5(10)-trien-17-yl)amino)hexyl)-1H-pyrrole-2,5-dione inhibits the reaction [NTS protein results in increased phosphorylation of and results in increased activity of MAPK1 protein] (PMID 15177934)
- 1-(6-((3-methoxyestra-1,3,5(10)-trien-17-yl)amino)hexyl)-1H-pyrrole-2,5-dione inhibits the reaction [Permethrin results in increased phosphorylation of MAPK1 protein] (PMID 30205134)
- 1-(6-((3-methoxyestra-1,3,5(10)-trien-17-yl)amino)hexyl)-1H-pyrrole-2,5-dione inhibits the reaction [Zinc Sulfate results in increased phosphorylation of MAPK1 protein] (PMID 15355987)
- 1-(6-((3-methoxyestra-1,3,5(10)-trien-17-yl)amino)hexyl)-1H-pyrrole-2,5-dione inhibits the reaction [Adenosine Triphosphate results in increased phosphorylation of MAPK3 protein] (PMID 15034929)
- 1-(6-((3-methoxyestra-1,3,5(10)-trien-17-yl)amino)hexyl)-1H-pyrrole-2,5-dione inhibits the reaction [NTS protein results in increased phosphorylation of and results in increased activity of MAPK3 protein] (PMID 15177934)
- 1-(6-((3-methoxyestra-1,3,5(10)-trien-17-yl)amino)hexyl)-1H-pyrrole-2,5-dione inhibits the reaction [Permethrin results in increased phosphorylation of MAPK3 protein] (PMID 30205134)
- 1-(6-((3-methoxyestra-1,3,5(10)-trien-17-yl)amino)hexyl)-1H-pyrrole-2,5-dione inhibits the reaction [Zinc Sulfate results in increased phosphorylation of MAPK3 protein] (PMID 15355987)
- 1-(6-((3-methoxyestra-1,3,5(10)-trien-17-yl)amino)hexyl)-1H-pyrrole-2,5-dione inhibits the reaction [Pilocarpine results in increased activity of MAPK8 protein] (PMID 19927300)
- 1-(6-((3-methoxyestra-1,3,5(10)-trien-17-yl)amino)hexyl)-1H-pyrrole-2,5-dione inhibits the reaction [Vehicle Emissions results in increased expression of MMP1 mRNA] (PMID 21245013)
- 1-(6-((3-methoxyestra-1,3,5(10)-trien-17-yl)amino)hexyl)-1H-pyrrole-2,5-dione inhibits the reaction [Vehicle Emissions results in increased secretion of MMP1 protein] (PMID 21245013)
- 1-(6-((3-methoxyestra-1,3,5(10)-trien-17-yl)amino)hexyl)-1H-pyrrole-2,5-dione inhibits the reaction [Methamphetamine results in increased expression of PLCB1 mRNA] (PMID 33421459)
- 1-(6-((3-methoxyestra-1,3,5(10)-trien-17-yl)amino)hexyl)-1H-pyrrole-2,5-dione inhibits the reaction [iodixanol results in increased phosphorylation of PLCG1 protein] (PMID 34774977)
- 1-(6-((3-methoxyestra-1,3,5(10)-trien-17-yl)amino)hexyl)-1H-pyrrole-2,5-dione inhibits the reaction [Methamphetamine results in increased expression of PRKCA mRNA] (PMID 33421459)
- 1-(6-((3-methoxyestra-1,3,5(10)-trien-17-yl)amino)hexyl)-1H-pyrrole-2,5-dione inhibits the reaction [Methamphetamine results in increased expression of PRKCA protein] (PMID 33421459)
- 1-(6-((3-methoxyestra-1,3,5(10)-trien-17-yl)amino)hexyl)-1H-pyrrole-2,5-dione inhibits the reaction [3,4-Dichloro-N-methyl-N-(2-(1-pyrrolidinyl)-cyclohexyl)-benzeneacetamide, (trans)-Isomer affects the localization of PRKCD protein] (PMID 29669290)
- 1-(6-((3-methoxyestra-1,3,5(10)-trien-17-yl)amino)hexyl)-1H-pyrrole-2,5-dione inhibits the reaction [15-Hydroxy-11 alpha,9 alpha-(epoxymethano)prosta-5,13-dienoic Acid results in increased expression of SELP protein] (PMID 18291361)
- 1-(6-((3-methoxyestra-1,3,5(10)-trien-17-yl)amino)hexyl)-1H-pyrrole-2,5-dione promotes the reaction [Resveratrol inhibits the reaction [15-Hydroxy-11 alpha,9 alpha-(epoxymethano)prosta-5,13-dienoic Acid results in increased expression of SELP protein]] (PMID 18291361)
- Resveratrol promotes the reaction [1-(6-((3-methoxyestra-1,3,5(10)-trien-17-yl)amino)hexyl)-1H-pyrrole-2,5-dione inhibits the reaction [15-Hydroxy-11 alpha,9 alpha-(epoxymethano)prosta-5,13-dienoic Acid results in increased expression of SELP protein]] (PMID 18291361)

Effects on cell and tissue processes:
- 1-(6-((3-methoxyestra-1,3,5(10)-trien-17-yl)amino)hexyl)-1H-pyrrole-2,5-dione inhibits the reaction [Methamphetamine results in increased apoptotic process], in Neurons, Cell Line, Tumor (PMID 33421459)
- 1-(6-((3-methoxyestra-1,3,5(10)-trien-17-yl)amino)hexyl)-1H-pyrrole-2,5-dione inhibits the reaction [Pilocarpine results in increased apoptotic process], in Skin, Fibroblasts (PMID 19927300)
- 1-(6-((3-methoxyestra-1,3,5(10)-trien-17-yl)amino)hexyl)-1H-pyrrole-2,5-dione inhibits the reaction [Adenosine Triphosphate affects calcium ion homeostasis], in Brain, Cell Line, Tumor (PMID 27060209)
- 1-(6-((3-methoxyestra-1,3,5(10)-trien-17-yl)amino)hexyl)-1H-pyrrole-2,5-dione inhibits the reaction [Diosgenin affects calcium ion homeostasis], in Prostate, Cell Line, Tumor, Intracellular Space (PMID 31709706)
- 1-(6-((3-methoxyestra-1,3,5(10)-trien-17-yl)amino)hexyl)-1H-pyrrole-2,5-dione inhibits the reaction [Gallic Acid affects calcium ion homeostasis], in Brain, Cell Line, Tumor (PMID 27060209)
- [1-(6-((3-methoxyestra-1,3,5(10)-trien-17-yl)amino)hexyl)-1H-pyrrole-2,5-dione co-treated with Adenosine Triphosphate] inhibits the reaction [Timolol results in increased calcium ion import], in Prostate, Cell Line, Tumor (PMID 30394170)
- 1-(6-((3-methoxyestra-1,3,5(10)-trien-17-yl)amino)hexyl)-1H-pyrrole-2,5-dione inhibits the reaction [Adenosine Triphosphate results in increased calcium-mediated signaling], in Thyroid Gland, Cell Line, Tumor (PMID 19448140)
- 1-(6-((3-methoxyestra-1,3,5(10)-trien-17-yl)amino)hexyl)-1H-pyrrole-2,5-dione inhibits the reaction [Clodronic Acid results in increased calcium-mediated signaling], in Thyroid Gland, Cell Line, Tumor (PMID 19448140)
- 1-(6-((3-methoxyestra-1,3,5(10)-trien-17-yl)amino)hexyl)-1H-pyrrole-2,5-dione inhibits the reaction [Histamine results in increased calcium-mediated signaling], in Bone and Bones, Cell Line, Tumor (PMID 15379781)
- 1-(6-((3-methoxyestra-1,3,5(10)-trien-17-yl)amino)hexyl)-1H-pyrrole-2,5-dione inhibits the reaction [Histamine results in increased calcium-mediated signaling], in Osteoblasts (PMID 15006548)
- [1-(6-((3-methoxyestra-1,3,5(10)-trien-17-yl)amino)hexyl)-1H-pyrrole-2,5-dione co-treated with Adenosine Triphosphate] inhibits the reaction [Amitriptyline affects cellular calcium ion homeostasis], in Bone and Bones, Cell Line, Tumor (PMID 29233021)
- 1-(6-((3-methoxyestra-1,3,5(10)-trien-17-yl)amino)hexyl)-1H-pyrrole-2,5-dione inhibits the reaction [[3,4-dimethylphenol affects cellular calcium ion homeostasis] which results in increased abundance of Calcium], in Kidney Tubules, Proximal, Cell Line, Transformed (PMID 33906515)
- 1-(6-((3-methoxyestra-1,3,5(10)-trien-17-yl)amino)hexyl)-1H-pyrrole-2,5-dione inhibits the reaction [Adenosine Triphosphate affects cellular calcium ion homeostasis], in Bone and Bones, Cell Line, Tumor (PMID 29233021)
- 1-(6-((3-methoxyestra-1,3,5(10)-trien-17-yl)amino)hexyl)-1H-pyrrole-2,5-dione inhibits the reaction [[Adenosine Triphosphate affects cellular calcium ion homeostasis] which results in increased abundance of Calcium], in Kidney Tubules, Proximal, Cell Line, Transformed (PMID 33906515)
- 1-(6-((3-methoxyestra-1,3,5(10)-trien-17-yl)amino)hexyl)-1H-pyrrole-2,5-dione inhibits the reaction [[Adenosine Triphosphate affects cellular calcium ion homeostasis] which results in increased abundance of Calcium], in Bone and Bones, Cell Line, Tumor (PMID 32314600)
- 1-(6-((3-methoxyestra-1,3,5(10)-trien-17-yl)amino)hexyl)-1H-pyrrole-2,5-dione inhibits the reaction [[cyfluthrin affects cellular calcium ion homeostasis] which results in increased abundance of Calcium], in Bone and Bones, Cell Line, Tumor (PMID 32314600)
- [3,4-dimethylphenol co-treated with 1-(6-((3-methoxyestra-1,3,5(10)-trien-17-yl)amino)hexyl)-1H-pyrrole-2,5-dione] inhibits the reaction [[Adenosine Triphosphate affects cellular calcium ion homeostasis] which results in increased abundance of Calcium], in Kidney Tubules, Proximal, Cell Line, Transformed (PMID 33906515)
- 1-(6-((3-methoxyestra-1,3,5(10)-trien-17-yl)amino)hexyl)-1H-pyrrole-2,5-dione inhibits the reaction [Methamphetamine results in decreased cellular metabolic process], in Neurons, Cell Line, Tumor (PMID 33421459)
- 1-(6-((3-methoxyestra-1,3,5(10)-trien-17-yl)amino)hexyl)-1H-pyrrole-2,5-dione affects negative regulation of phospholipase C activity, in Prostate, Cell Line, Tumor (PMID 23898810)
- 1-(6-((3-methoxyestra-1,3,5(10)-trien-17-yl)amino)hexyl)-1H-pyrrole-2,5-dione inhibits the reaction [alanyl-tyrosyl-prolyl-glycyl-lysyl-phenylalanine results in increased platelet aggregation], in Blood (PMID 19814731)
- 1-(6-((3-methoxyestra-1,3,5(10)-trien-17-yl)amino)hexyl)-1H-pyrrole-2,5-dione inhibits the reaction [F2 protein results in increased platelet aggregation], in Blood (PMID 19814731)
- 1-(6-((3-methoxyestra-1,3,5(10)-trien-17-yl)amino)hexyl)-1H-pyrrole-2,5-dione inhibits the reaction [TFLLRNPNDK-NH2 results in increased platelet aggregation], in Blood (PMID 19814731)
- 1-(6-((3-methoxyestra-1,3,5(10)-trien-17-yl)amino)hexyl)-1H-pyrrole-2,5-dione inhibits the reaction [2,5-dimethylphenol results in increased positive regulation of calcium ion transport into cytosol], in PC-3 Cells (PMID 27310574)
- 1-(6-((3-methoxyestra-1,3,5(10)-trien-17-yl)amino)hexyl)-1H-pyrrole-2,5-dione inhibits the reaction [Eugenol results in increased positive regulation of cytosolic calcium ion concentration], in Neuroglia, Cell Line, Tumor (PMID 25455450)
- 1-(6-((3-methoxyestra-1,3,5(10)-trien-17-yl)amino)hexyl)-1H-pyrrole-2,5-dione inhibits the reaction [Resveratrol results in increased positive regulation of cytosolic calcium ion concentration], in Mouth, Cell Line, Tumor (PMID 24925362)
- 1-(6-((3-methoxyestra-1,3,5(10)-trien-17-yl)amino)hexyl)-1H-pyrrole-2,5-dione inhibits the reaction [Uridine Triphosphate results in increased positive regulation of cytosolic calcium ion concentration], in HEK293 Cells (PMID 23054060)
- 1-(6-((3-methoxyestra-1,3,5(10)-trien-17-yl)amino)hexyl)-1H-pyrrole-2,5-dione inhibits the reaction [3,3',4,5'-tetrahydroxystilbene results in increased positive regulation of cytosolic calcium ion concentration involved in phospholipase C-activating G protein-coupled signaling pathway], in Hepatocytes, Cell Line, Tumor (PMID 26341291)
- 1-(6-((3-methoxyestra-1,3,5(10)-trien-17-yl)amino)hexyl)-1H-pyrrole-2,5-dione inhibits the reaction [epigallocatechin gallate results in increased positive regulation of cytosolic calcium ion concentration involved in phospholipase C-activating G protein-coupled signaling pathway], in Hepatocytes, Cell Line, Tumor (PMID 26341291)
- 1-(6-((3-methoxyestra-1,3,5(10)-trien-17-yl)amino)hexyl)-1H-pyrrole-2,5-dione inhibits the reaction [Quercetin results in increased positive regulation of cytosolic calcium ion concentration involved in phospholipase C-activating G protein-coupled signaling pathway], in Hepatocytes, Cell Line, Tumor (PMID 26341291)
- 1-(6-((3-methoxyestra-1,3,5(10)-trien-17-yl)amino)hexyl)-1H-pyrrole-2,5-dione inhibits the reaction [Resveratrol results in increased positive regulation of cytosolic calcium ion concentration involved in phospholipase C-activating G protein-coupled signaling pathway], in Hepatocytes, Cell Line, Tumor (PMID 26341291)
- 1-(6-((3-methoxyestra-1,3,5(10)-trien-17-yl)amino)hexyl)-1H-pyrrole-2,5-dione inhibits the reaction [KNG1 protein modified form results in increased positive regulation of membrane depolarization], in HEK293 Cells (PMID 23054060)
- 1-(6-((3-methoxyestra-1,3,5(10)-trien-17-yl)amino)hexyl)-1H-pyrrole-2,5-dione inhibits the reaction [2,5-dimethylphenol results in increased positive regulation of release of sequestered calcium ion into cytosol], in PC-3 Cells (PMID 27310574)
- 1-(6-((3-methoxyestra-1,3,5(10)-trien-17-yl)amino)hexyl)-1H-pyrrole-2,5-dione inhibits the reaction [[Methamphetamine affects reactive oxygen species metabolic process] which results in increased abundance of Reactive Oxygen Species], in Neurons, Cell Line, Tumor (PMID 33421459)
- 1-(6-((3-methoxyestra-1,3,5(10)-trien-17-yl)amino)hexyl)-1H-pyrrole-2,5-dione inhibits the reaction [Smoke analog affects regulation of calcium ion transport], in Endothelial Cells, Cell Line (PMID 25758670)
- 1-(6-((3-methoxyestra-1,3,5(10)-trien-17-yl)amino)hexyl)-1H-pyrrole-2,5-dione inhibits the reaction [alanyl-tyrosyl-prolyl-glycyl-lysyl-phenylalanine results in increased release of sequestered calcium ion into cytosol], in Blood Platelets (PMID 19814731)
- 1-(6-((3-methoxyestra-1,3,5(10)-trien-17-yl)amino)hexyl)-1H-pyrrole-2,5-dione inhibits the reaction [TFLLRNPNDK-NH2 results in increased release of sequestered calcium ion into cytosol], in Blood Platelets (PMID 19814731)
